MIR655 (Homo sapiens): relations recorded in Comparative Toxicogenomics Database
This database curates links between chemicals and genes. Its gene-to-gene pairs are inferred by rule, often only because both genes are linked to the same chemical, so the cited papers may not show a direct effect.

MIR655 controls expression of ZEB1 [PMID 31212022].
MIR655 is affected by Butylbenzyl phthalate [PMID 31212022]; benzo[a]pyrene [PMID 27901495].